Type: chemical
Organism: Homo sapiens

Targets:
[this chemical] down-regulates the activity of CHUK by chemical inhibition. PMID 22037378
[this chemical] down-regulates the activity of IKBKB by chemical inhibition. PMID 22037378

Regulator: N'-(1,8-dimethyl-4-imidazo[1,2-a]quinoxalinyl)ethane-1,2-diamine
Identifier: CHEBI:91340